Pathway figure: Pyrrolobenzodiazepine natural products and K. oxytoca PBD synthesis
Paper: Protein Engineering of Biosynthetic Enzymes Unlocks Libraries of Bioactive Tilimycin Analogs. Monica R. MacDonald, et al. ACS Catal. 2025 Nov 07;15(21). PMC12599863, F1

Caption: A. Examples of PBD natural products. B. Pyrrolobenzodiazepine natural product structure scaffold. C. NRPS pathway to synthesize aldehyde, 2-hydroxy-5-(2-oxo-3-(pyrrolidin-3-ylcarbamoyl)amino)benzamide, involving 1. the adenylation and loading of 3HA substrate onto the PCP ThdA catalyzed by the adenylation domain NpsA, 2. adenylation and PCP loading of L-proline catalyzed by adenylation domain of NpsB, 3. condensation reaction between 3HA and L-proline, and 4. release of the final aldehyde product through an NADPH-dependent reduction reaction performed by NpsB terminal reductase domain. D. NRPS-independent cyclization reaction forms the PBD tilimycin, followed by a spontaneous electrophilic aromatic substitution of indole to form tilivalline
